Reaction: Protein N-phosphohistidine + o-Nitrophenyl-beta-D-galactoside <-> Protein histidine + o-Nitrophenyl beta-D-galactopyranoside 6-phosphate (SABIO-RK)

Staphylococcus aureus: protein-Npi-phosphohistidine---lactose phosphotransferase (EC 2.7.1.207).
  Protein N-phosphohistidine + o-Nitrophenyl-beta-D-galactoside => Protein histidine + o-Nitrophenyl beta-D-galactopyranoside 6-phosphate; rate law Michaelis-Menten; recombinant; pH 7.5; Km(o-Nitrophenyl-beta-D-galactoside) 0.0005 M, concentration(unknown compound) 0.008 mg/ml
  o-Nitrophenyl-beta-D-galactoside + Protein N-phosphohistidine => o-Nitrophenyl beta-D-galactopyranoside 6-phosphate + Protein histidine; rate law Inhibition; recombinant; pH 7.5; Ki(Isopropyl-beta-D-thiogalactopyranoside) 0.00015 M, concentration(unknown compound) 0.008 mg/ml
  Protein N-phosphohistidine + o-Nitrophenyl-beta-D-galactoside => o-Nitrophenyl beta-D-galactopyranoside 6-phosphate + Protein histidine; rate law Inhibition; recombinant; pH 7.5; concentration(unknown compound) 0.008 mg/ml, Ki(2-(N-Dansyl)aminoethyl-beta-D-thiogalactoside) 1.1e-05 M
Staphylococcus aureus: protein-Npi-phosphohistidine---lactose phosphotransferase (EC 2.7.1.207), lacE (P11162), lacF (P0A0D6). Source: Lactose-specific enzyme II of the phosphoenolpyruvate-dependent phosphotransferase system of Staphylococcus aureus. Purification of the histidine-tagged transmembrane component IICBLac and its hydrophilic IIB domain by metal-affinity chromatography, and functional characterization (PMID 7737179).
  Protein N-phosphohistidine + o-Nitrophenyl-beta-D-galactoside => o-Nitrophenyl beta-D-galactopyranoside 6-phosphate + Protein histidine; rate law Michaelis-Menten; recombinant; pH 7.5; Vmax 5e-10 mol/s, concentration(o-Nitrophenyl-beta-D-galactoside) 0.002 M, Km(Protein N-phosphohistidine) 4e-07 M